# KCS6, 3-ketoacyl-CoA synthase 6 (Arabidopsis thaliana)

Lipid-related gene in the LIPID MAPS Proteome Database (LMP009706). Gene ID 843182. UniProt Q9XF43.

Synonyms: 3-ketoacyl-CoA synthase 6; CER6; CUT1; CUTICULAR 1; ECERIFERUM 6; G2; KCS6; POLLEN-PISTIL INCOMPATIBILITY 1; POP1; T26J14.10; T26J14_10
Alternate names: 3-ketoacyl-CoA synthase 6
EC Number: 2.3.1.199
Summary: Encodes KCS6, a member of the 3-ketoacyl-CoA synthase family involved in the biosynthesis of VLCFA (very long chain fatty acids).
Catalytic Activity: A very-long-chain acyl-CoA + malonyl-CoA = CoA + a very-long-chain 3-oxoacyl-CoA + CO(2). {ECO:0000269 PubMed:10330468}.
Disruption Phenotype: Plants have no wax crystals and are male sterile. {ECO:0000269 PubMed:10330468}.
Function: Contributes to cuticular wax and suberin biosynthesis. Involved in both decarbonylation and acyl-reduction wax synthesis pathways. Required for elongation of C24 fatty acids, an essential step of the cuticular wax production. {ECO:0000269 PubMed:10330468}.
Induction: Repressed by herbicides such as flufenacet and benfuresate. {ECO:0000269 PubMed:12916765}.
Pathway: Lipid metabolism; fatty acid biosynthesis.
Ptm: Ubiquitinated. {ECO:0000269 PubMed:19292762}.
Similarity: Belongs to the chalcone/stilbene synthases family. {ECO:0000305}.
Similarity: Contains 1 FAE (fatty acid elongase) domain. {ECO:0000305}.
Subcellular Location: Membrane {ECO:0000305}; Multi-pass membrane protein {ECO:0000305}.
Tissue Specificity: In epidermal cells of aerial tissues. {ECO:0000269 PubMed:10330468}.
KEGG pathways: Biosynthesis of secondary metabolites; Fatty acid elongation
BioCyc pathways: very long chain fatty acid biosynthesis II
GO function: transferase activity, transferring acyl groups other than amino-acyl groups (IEA)
GO process: fatty acid biosynthetic process (IEA); response to cold (IEP); response to light stimulus (IEP); unidimensional cell growth (IMP); wax biosynthetic process (IMP)
GO component: endoplasmic reticulum (IDA); integral component of membrane (IEA)
Domains: 3-Oxoacyl-[acyl-carrier-protein (ACP)] synthase III C-terminal; FAE1/Type III polyketide synthase-like protein; Thiolase-like; Thiolase-like, subgroup; Very-long-chain 3-ketoacyl-CoA synthase